Pathway figure: Sonic hedgehog pathway
Paper: The Role of Genetics in the Pathogenesis of Periocular Cutaneous Neoplasms: Implications for Targeted Therapy. Nahyoung Grace Lee, et al. Semin Ophthalmol. ;28(0):267-274. PMC4342750, Figure 1
Candidate Homo sapiens genes, from OCR of the figure and alias matching: SHH, GLI1, IHH, PTCH1, PTCH2, DHH

Caption: Sonic hedgehog pathway. In the absence of ligand, the Sonic hedgehog (Shh) receptor, patched (PTCH) inhibits signaling through inhibition of the transmembrane protein Smoothened (SMO). Ligand occupation of PTCH inactivates the receptor and allows activation of SMO that, in turn, results in the induction of GLI transcription factors. Vismodegib, cyclopamine, and itraconazole are inhibitors of SMO whereas arsenic trioxide acts by inhibiting GLI.
